ITGA6-ITGB1-CYR61 complex
Homo sapiens, CORUM

The T1 sequence in CCN1 is a novel binding motif for integrin alpha6-beta1.

Synonyms: integrin complex
Functions: blood vessel development; vasculature development; cell adhesion
Purification: affinity chromatography technology
Reference: PMID 12826661

Subunits (3):
- CCN1 (cellular communication network factor 1): CCN family member 1
- ITGB1 (integrin subunit beta 1): Integrin beta-1
- ITGA6 (integrin subunit alpha 6): Integrin alpha-6
